MNXR200159: ABC-type lipid A-core oligosaccharide transporter

Reaction: H. pylori core oligosaccharide-lipid A (MNXM1560174) [side 1] + H(+) (MNXM1) [side 2] + ADP (MNXM40333) [side 2] + phosphate (MNXM9) [side 2] = H. pylori core oligosaccharide-lipid A (MNXM1560174) [side 2] + ATP (MNXM3) [side 2] + H2O (WATER) [side 2]
Mass and charge balanced. Transport between compartments.
Compounds:
- H. pylori core oligosaccharide-lipid A (MNXM1560174; metacycM:CPD2DNV-18), C123H225N3O54P, charge -1, SMILES CCCCCCCCCCCCCCCCCC(=O)O[C@H](CCCCCCCCCCCCC)CC(=O)N[C@H]1[C@H](OC[C@H]2O[C@H](OP(=O)([O-])OCC[NH3+])[C@H](NC(=O)C[C@H](O)CCCCCCCCCCCCCCC)[C@@H](OC(=O)C[C@H](O)CCCCCCCCCCCCC)[C@@H]2O)O[C@H](CO[C@]2(C(=O)[O-])C[C@@H](O)[C@@H](O[C@H]3O[C@H]([C@@H](O)CO)[C@@H](O)[C@H](O[C@H]4O[C@H]([C@H](O)CO)[C@@H](O)[C@H](O)[C@@H]4O[C@H]4O[C@H]([C@H](O)CO[C@@H]5O[C@H](CO)[C@H](O[C@H]6O[C@H](CO)[C@@H](O)[C@H](O)[C@H]6O)[C@H](O)[C@H]5O)[C@@H](O)[C@H](O)[C@@H]4O)[C@@H]3O)[C@@H]([C@H](O)CO)O2)[C@@H](O)[C@@H]1O
- H(+) (MNXM1; mnx:PROTON), H, charge 1, SMILES [H+]
- ADP (MNXM40333; chebi:456216), C10H12N5O10P2, charge -3, SMILES NC1=NC=NC2=C1N=CN2[C@@H]1O[C@H](COP(=O)([O-])OP(=O)([O-])[O-])[C@@H](O)[C@H]1O
- phosphate (MNXM9; chebi:43474), HO4P, charge -2, SMILES [H]OP(=O)([O-])[O-]
- ATP (MNXM3; chebi:30616), C10H12N5O13P3, charge -4, SMILES NC1=NC=NC2=C1N=CN2[C@@H]1O[C@H](COP(=O)([O-])OP(=O)([O-])OP(=O)([O-])[O-])[C@@H](O)[C@H]1O
- H2O (WATER; mnx:WATER), H2O, charge 0, SMILES [H]O[H]
EC numbers: 7.5.2.6 (ABC-type lipid A-core oligosaccharide transporter)

The same reaction in each source database:
- MetaCyc RXN-23615: H. pylori core oligosaccharide-lipid A [inside] + ATP [inside] + H2O [inside] => H. pylori core oligosaccharide-lipid A [outside] + ADP [inside] + phosphate [inside] + H+ [inside]
